Gut-to-neuron mechanism through which hunger promotes risky decision-making and intestinal pathogens reverse it, both by modulating 5-HT signaling
Intestinal pathogens override hunger-driven decision-making via immune regulation of central serotonin signaling in C. elegans. Ying Lei, et al. Nat Commun. 2026;17(NA). PMC13044313, F7

Hunger and intestinal pathogens differentially regulate expression of the chemoreceptor SRI-36 in ADF 5-HT neurons, altering their sensitivity to diacetyl and driving opposing behavioral strategies via distinct downstream interneurons. These effects are mediated by the intestinal AAK-2/AMPK energy-sensing and PMK-2/p38 MAPK immune pathways, both acting through a shared FOXO-to-FOXO signaling axis but engaging distinct intestine-released ILPs

Text mining of the figure suggests these Caenorhabditis elegans genes: ins-37, aak-2, daf-16, ins-7, pmk-2, daf-2, sri-36, odr-3, mod-1, ser-4, lgc-50
